Possible Homo sapiens genes, matched automatically to the figure's text: SC5D, DHCR7, DHCR24, HMGCR

Caption: The critical role of DHCR24 in cholesterol synthesis and homeostasis. In the post-lanosterol pathway of cholesterol synthesis, the final step in the Bloch pathway or the first step in the Kandutsch–Russell pathway is catalyzed by the enzyme DHCR24. Besides, as a link bridge between two pathways, DHCR24 can theoretically act on any intermediate from lanosterol through to desmosterol to transfer intermediates from the Bloch to the K–R pathway. Thus, DHCR24 play the critical role in maintaining cholesterol homeostasis via the control of cholesterol synthesis
Paper: The role of DHCR24 in the pathogenesis of AD: re-cognition of the relationship between cholesterol and AD pathogenesis. Xiaojing Bai, et al. Acta Neuropathol Commun. 2022;10:35. PMC8925223, F1
Pathway figure: DHCR24 in the pathogenesis of AD: re-cognition of the relationship between cholesterol and AD pathogenesis
